BioModels BIOMD0000000506: vanEunen2013 - Network dynamics of fatty acid β-oxidation (time-course model) (part 1 of 3)

Organism: Rattus
Publication: PMID 23966849
Annotated as: GO:0005739, GO:0019395

vanEunen2013 - Network dynamics of fatty acid β-oxidation (time-course model)
Lipid metabolism plays an important role in the development of metabolic syndrome, a major risk factor for cardiovascular disease and diabetes. This model gives insights into the response of lipid oxidation to dietart and medical interventions. The model predicts the rate of lipid oxidation and the time course of most acyl carnitines. There are two models described in the paper, (i) steady-state model [ BIOMD0000000505 ], (ii) time-course model [ BIOMD0000000506 ]. This model corresponds to the time-course model.
This model is described in the article:
Biochemical competition makes fatty-acid β-oxidation vulnerable to substrate overload.
van Eunen K, Simons SM, Gerding A, Bleeker A, den Besten G, Touw CM, Houten SM, Groen BK, Krab K, Reijngoud DJ, Bakker BM.
PLoS Comput Biol. 2013;9(8):e1003186.
Abstract:
Fatty-acid metabolism plays a key role in acquired and inborn metabolic diseases. To obtain insight into the network dynamics of fatty-acid β-oxidation, we constructed a detailed computational model of the pathway and subjected it to a fat overload condition. The model contains reversible and saturable enzyme-kinetic equations and experimentally determined parameters for rat-liver enzymes. It was validated by adding palmitoyl CoA or palmitoyl carnitine to isolated rat-liver mitochondria: without refitting of measured parameters, the model correctly predicted the β-oxidation flux as well as the time profiles of most acyl-carnitine concentrations. Subsequently, we simulated the condition of obesity by increasing the palmitoyl-CoA concentration. At a high concentration of palmitoyl CoA the β-oxidation became overloaded: the flux dropped and metabolites accumulated. This behavior originated from the competition between acyl CoAs of different chain lengths for a set of acyl-CoA dehydrogenases with overlapping substrate specificity. This effectively induced competitive feedforward inhibition and thereby led to accumulation of CoA-ester intermediates and depletion of free CoA (CoASH). The mitochondrial [NAD⁺]/[NADH] ratio modulated the sensitivity to substrate overload, revealing a tight interplay between regulation of β-oxidation and mitochondrial respiration.

Compartments: VCYT (size 0.01) GO:0005737; VMAT (size 1.8e-06) GO:0005739

Species
- C16AcylCarCYT [VCYT]: initial 0.171; CHEBI:17387
- C16AcylCarMAT [VMAT]: initial 0; CHEBI:17387
- C16AcylCoAMAT [VMAT]: initial 0; CHEBI:37554; CHEBI:15525
- C16EnoylCoAMAT [VMAT]: initial 0; CHEBI:27803
- C16HydroxyacylCoAMAT [VMAT]: initial 0; CHEBI:61902
- C16KetoacylCoAMAT [VMAT]: initial 0; CHEBI:37554
- C14AcylCarCYT [VCYT]: initial 0.023; CHEBI:17387
- C14AcylCarMAT [VMAT]: initial 0; CHEBI:17387
- C14AcylCoAMAT [VMAT]: initial 0; CHEBI:15532; CHEBI:37554
- C14EnoylCoAMAT [VMAT]: initial 0; CHEBI:27803
- C14HydroxyacylCoAMAT [VMAT]: initial 0; CHEBI:61902
- C14KetoacylCoAMAT [VMAT]: initial 0; CHEBI:37554
- C12AcylCarCYT [VCYT]: initial 0.11; CHEBI:17387
- C12AcylCarMAT [VMAT]: initial 0; CHEBI:17387
- C12AcylCoAMAT [VMAT]: initial 0; CHEBI:37554
- C12EnoylCoAMAT [VMAT]: initial 0; CHEBI:27803
- C12HydroxyacylCoAMAT [VMAT]: initial 0; CHEBI:61902
- C12KetoacylCoAMAT [VMAT]: initial 0; CHEBI:37554
- C10AcylCarCYT [VCYT]: initial 0.019; CHEBI:17387
- C10AcylCarMAT [VMAT]: initial 0; CHEBI:17387
- C10AcylCoAMAT [VMAT]: initial 0; CHEBI:37554
- C10EnoylCoAMAT [VMAT]: initial 0; CHEBI:27803
- C10HydroxyacylCoAMAT [VMAT]: initial 0; CHEBI:61902
- C10KetoacylCoAMAT [VMAT]: initial 0; CHEBI:37554
- C8AcylCarCYT [VCYT]: initial 0.052; CHEBI:17387
- C8AcylCarMAT [VMAT]: initial 0; CHEBI:17387
- C8AcylCoAMAT [VMAT]: initial 0; CHEBI:37554
- C8EnoylCoAMAT [VMAT]: initial 0; CHEBI:27803
- C8HydroxyacylCoAMAT [VMAT]: initial 0; CHEBI:61902
- C8KetoacylCoAMAT [VMAT]: initial 0; CHEBI:37554
- C6AcylCarCYT [VCYT]: initial 0.017; CHEBI:17387
- C6AcylCarMAT [VMAT]: initial 0; CHEBI:17387
- C6AcylCoAMAT [VMAT]: initial 0; CHEBI:37554
- C6EnoylCoAMAT [VMAT]: initial 0; CHEBI:27803
- C6HydroxyacylCoAMAT [VMAT]: initial 0; CHEBI:61902
- C6KetoacylCoAMAT [VMAT]: initial 0; CHEBI:37554
- C4AcylCarCYT [VCYT]: initial 0.008; CHEBI:17387
- C4AcylCarMAT [VMAT]: initial 0; CHEBI:17387
- C4AcylCoAMAT [VMAT]: initial 0; CHEBI:37554
- C4EnoylCoAMAT [VMAT]: initial 0; CHEBI:27803
- C4HydroxyacylCoAMAT [VMAT]: initial 0; CHEBI:61902
- C4AcetoacylCoAMAT [VMAT]: initial 0; CHEBI:37554
- AcetylCoAMAT [VMAT]: initial 30; CHEBI:15351
- FADHMAT [VMAT]: initial 0.46; CHEBI:30788
- NADHMAT [VMAT]: initial 16; CHEBI:16908
- CoAMAT [VMAT]: initial 4970; fixed; CHEBI:15346
- C16AcylCoACYT [VCYT]: initial 26.8; fixed; CHEBI:15525; CHEBI:37554
- CarCYT [VCYT]: initial 400; fixed; CHEBI:17126
- CoACYT [VCYT]: initial 140; fixed; CHEBI:15346
- MalCoACYT [VCYT]: initial 0; fixed; CHEBI:15531
- CarMAT [VMAT]: initial 950; fixed; CHEBI:17126
- FADtMAT [VMAT]: initial 0.77; fixed; CHEBI:16238
- NADtMAT [VMAT]: initial 250; fixed; CHEBI:13389
- CoAMATt [VMAT]: initial 5000; fixed; CHEBI:15346

Reactions
1. vcpt1C16: (nothing) => C16AcylCarCYT [VCYT]
   modifiers: C16AcylCoACYT [VCYT] (raises the rate), CarCYT [VCYT] (raises the rate), CoACYT [VCYT] (lowers the rate), MalCoACYT [VCYT] (lowers the rate), C16AcylCarCYT [VCYT]
   rate = CPT1(sfcpt1C16, Vcpt1, Kmcpt1C16AcylCoACYT, Kmcpt1CarCYT, Kmcpt1C16AcylCarCYT, Kmcpt1CoACYT, Kicpt1MalCoACYT, Keqcpt1, C16AcylCoACYT, CarCYT, C16AcylCarCYT, CoACYT, MalCoACYT, ncpt1)
   with Keqcpt1 = 0.45, Kicpt1MalCoACYT = 9.1 uM, Kmcpt1C16AcylCarCYT = 136 uM, Kmcpt1C16AcylCoACYT = 13.8 uM, Kmcpt1CarCYT = 125 uM, Kmcpt1CoACYT = 40.7 uM, Vcpt1 = 0.012 uM per min per mgProtein, ncpt1 = 2.4799, sfcpt1C16 = 1
2. vcactC16: C16AcylCarCYT [VCYT] <=> C16AcylCarMAT [VMAT]
   modifiers: CarMAT [VMAT] (raises the rate), CarCYT [VCYT] (lowers the rate), C16AcylCarCYT [VCYT], C16AcylCarMAT [VMAT]
   rate = CACT(Vfcact, Vrcact, KmcactC16AcylCarCYT, KmcactCarMAT, KmcactC16AcylCarMAT, KmcactCarCYT, KicactC16AcylCarCYT, KicactCarCYT, Keqcact, C16AcylCarCYT, CarMAT, C16AcylCarMAT, CarCYT)
   with KicactC16AcylCarCYT = 56 uM, KmcactC16AcylCarCYT = 15 uM, KmcactC16AcylCarMAT = 15 uM
3. vcactC14: C14AcylCarCYT [VCYT] <=> C14AcylCarMAT [VMAT]
   modifiers: CarMAT [VMAT] (raises the rate), CarCYT [VCYT] (lowers the rate), C14AcylCarCYT [VCYT], C14AcylCarMAT [VMAT]
   rate = CACT(Vfcact, Vrcact, KmcactC14AcylCarCYT, KmcactCarMAT, KmcactC14AcylCarMAT, KmcactCarCYT, KicactC14AcylCarCYT, KicactCarCYT, Keqcact, C14AcylCarCYT, CarMAT, C14AcylCarMAT, CarCYT)
   with KicactC14AcylCarCYT = 56 uM, KmcactC14AcylCarCYT = 15 uM, KmcactC14AcylCarMAT = 15 uM
4. vcactC12: C12AcylCarCYT [VCYT] <=> C12AcylCarMAT [VMAT]
   modifiers: CarMAT [VMAT] (raises the rate), CarCYT [VCYT] (lowers the rate), C12AcylCarCYT [VCYT], C12AcylCarMAT [VMAT]
   rate = CACT(Vfcact, Vrcact, KmcactC12AcylCarCYT, KmcactCarMAT, KmcactC12AcylCarMAT, KmcactCarCYT, KicactC12AcylCarCYT, KicactCarCYT, Keqcact, C12AcylCarCYT, CarMAT, C12AcylCarMAT, CarCYT)
   with KicactC12AcylCarCYT = 56 uM, KmcactC12AcylCarCYT = 15 uM, KmcactC12AcylCarMAT = 15 uM
5. vcactC10: C10AcylCarCYT [VCYT] <=> C10AcylCarMAT [VMAT]
   modifiers: CarMAT [VMAT] (raises the rate), CarCYT [VCYT] (lowers the rate), C10AcylCarCYT [VCYT], C10AcylCarMAT [VMAT]
   rate = CACT(Vfcact, Vrcact, KmcactC10AcylCarCYT, KmcactCarMAT, KmcactC10AcylCarMAT, KmcactCarCYT, KicactC10AcylCarCYT, KicactCarCYT, Keqcact, C10AcylCarCYT, CarMAT, C10AcylCarMAT, CarCYT)
   with KicactC10AcylCarCYT = 56 uM, KmcactC10AcylCarCYT = 15 uM, KmcactC10AcylCarMAT = 15 uM
6. vcactC8: C8AcylCarCYT [VCYT] <=> C8AcylCarMAT [VMAT]
   modifiers: CarMAT [VMAT], CarCYT [VCYT], C8AcylCarCYT [VCYT], C8AcylCarMAT [VMAT]
   rate = CACT(Vfcact, Vrcact, KmcactC8AcylCarCYT, KmcactCarMAT, KmcactC8AcylCarMAT, KmcactCarCYT, KicactC8AcylCarCYT, KicactCarCYT, Keqcact, C8AcylCarCYT, CarMAT, C8AcylCarMAT, CarCYT)
   with KicactC8AcylCarCYT = 56 uM, KmcactC8AcylCarCYT = 15 uM, KmcactC8AcylCarMAT = 15 uM
7. vcactC6: C6AcylCarCYT [VCYT] <=> C6AcylCarMAT [VMAT]
   modifiers: CarMAT [VMAT], CarCYT [VCYT], C6AcylCarCYT [VCYT], C6AcylCarMAT [VMAT]
   rate = CACT(Vfcact, Vrcact, KmcactC6AcylCarCYT, KmcactCarMAT, KmcactC6AcylCarMAT, KmcactCarCYT, KicactC6AcylCarCYT, KicactCarCYT, Keqcact, C6AcylCarCYT, CarMAT, C6AcylCarMAT, CarCYT)
   with KicactC6AcylCarCYT = 56 uM, KmcactC6AcylCarCYT = 15 uM, KmcactC6AcylCarMAT = 15 uM
8. vcactC4: C4AcylCarCYT [VCYT] <=> C4AcylCarMAT [VMAT]
   modifiers: CarMAT [VMAT], CarCYT [VCYT], C4AcylCarCYT [VCYT], C4AcylCarMAT [VMAT]
   rate = CACT(Vfcact, Vrcact, KmcactC4AcylCarCYT, KmcactCarMAT, KmcactC4AcylCarMAT, KmcactCarCYT, KicactC4AcylCarCYT, KicactCarCYT, Keqcact, C4AcylCarCYT, CarMAT, C4AcylCarMAT, CarCYT)
   with KicactC4AcylCarCYT = 56 uM, KmcactC4AcylCarCYT = 15 uM, KmcactC4AcylCarMAT = 15 uM
9. vcpt2C16: C16AcylCarMAT [VMAT] <=> C16AcylCoAMAT [VMAT]
   modifiers: C14AcylCarMAT [VMAT] (lowers the rate), C12AcylCarMAT [VMAT] (lowers the rate), C10AcylCarMAT [VMAT] (lowers the rate), C8AcylCarMAT [VMAT] (lowers the rate), C6AcylCarMAT [VMAT] (lowers the rate), C4AcylCarMAT [VMAT] (lowers the rate), CoAMAT [VMAT] (raises the rate), C14AcylCoAMAT [VMAT] (lowers the rate), C12AcylCoAMAT [VMAT] (lowers the rate), C10AcylCoAMAT [VMAT] (lowers the rate), C8AcylCoAMAT [VMAT] (lowers the rate), C6AcylCoAMAT [VMAT] (lowers the rate), C4AcylCoAMAT [VMAT] (lowers the rate), CarMAT [VMAT] (lowers the rate), C16AcylCarMAT [VMAT], C16AcylCoAMAT [VMAT]
   rate = CPT2(sfcpt2C16, Vcpt2, Kmcpt2C16AcylCarMAT, Kmcpt2C14AcylCarMAT, Kmcpt2C12AcylCarMAT, Kmcpt2C10AcylCarMAT, Kmcpt2C8AcylCarMAT, Kmcpt2C6AcylCarMAT, Kmcpt2C4AcylCarMAT, Kmcpt2CoAMAT, Kmcpt2C16AcylCoAMAT, Kmcpt2C14AcylCoAMAT, Kmcpt2C12AcylCoAMAT, Kmcpt2C10AcylCoAMAT, Kmcpt2C8AcylCoAMAT, Kmcpt2C6AcylCoAMAT, Kmcpt2C4AcylCoAMAT, Kmcpt2CarMAT, Keqcpt2, C16AcylCarMAT, C14AcylCarMAT, C12AcylCarMAT, C10AcylCarMAT, C8AcylCarMAT, C6AcylCarMAT, C4AcylCarMAT, CoAMAT, C16AcylCoAMAT, C14AcylCoAMAT, C12AcylCoAMAT, C10AcylCoAMAT, C8AcylCoAMAT, C6AcylCoAMAT, C4AcylCoAMAT, CarMAT)
   with sfcpt2C16 = 0.85
10. vcpt2C14: C14AcylCarMAT [VMAT] <=> C14AcylCoAMAT [VMAT]
   modifiers: C16AcylCarMAT [VMAT] (lowers the rate), C12AcylCarMAT [VMAT] (lowers the rate), C10AcylCarMAT [VMAT] (lowers the rate), C8AcylCarMAT [VMAT] (lowers the rate), C6AcylCarMAT [VMAT] (lowers the rate), C4AcylCarMAT [VMAT] (lowers the rate), CoAMAT [VMAT] (raises the rate), C16AcylCoAMAT [VMAT] (lowers the rate), C12AcylCoAMAT [VMAT] (lowers the rate), C10AcylCoAMAT [VMAT] (lowers the rate), C8AcylCoAMAT [VMAT] (lowers the rate), C6AcylCoAMAT [VMAT] (lowers the rate), C4AcylCoAMAT [VMAT] (lowers the rate), CarMAT [VMAT] (lowers the rate), C14AcylCarMAT [VMAT], C14AcylCoAMAT [VMAT]
   rate = CPT2(sfcpt2C14, Vcpt2, Kmcpt2C14AcylCarMAT, Kmcpt2C16AcylCarMAT, Kmcpt2C12AcylCarMAT, Kmcpt2C10AcylCarMAT, Kmcpt2C8AcylCarMAT, Kmcpt2C6AcylCarMAT, Kmcpt2C4AcylCoAMAT, Kmcpt2CoAMAT, Kmcpt2C14AcylCoAMAT, Kmcpt2C16AcylCoAMAT, Kmcpt2C12AcylCoAMAT, Kmcpt2C10AcylCoAMAT, Kmcpt2C8AcylCoAMAT, Kmcpt2C6AcylCoAMAT, Kmcpt2C4AcylCoAMAT, Kmcpt2CarMAT, Keqcpt2, C14AcylCarMAT, C16AcylCarMAT, C12AcylCarMAT, C10AcylCarMAT, C8AcylCarMAT, C6AcylCarMAT, C4AcylCarMAT, CoAMAT, C14AcylCoAMAT, C16AcylCoAMAT, C12AcylCoAMAT, C10AcylCoAMAT, C8AcylCoAMAT, C6AcylCoAMAT, C4AcylCoAMAT, CarMAT)
   with sfcpt2C14 = 1
11. vcpt2C12: C12AcylCarMAT [VMAT] <=> C12AcylCoAMAT [VMAT]
   modifiers: C16AcylCarMAT [VMAT] (lowers the rate), C14AcylCarMAT [VMAT] (lowers the rate), C10AcylCarMAT [VMAT] (lowers the rate), C8AcylCarMAT [VMAT] (lowers the rate), C6AcylCarMAT [VMAT] (lowers the rate), C4AcylCarMAT [VMAT] (lowers the rate), CoAMAT [VMAT] (raises the rate), C16AcylCoAMAT [VMAT] (lowers the rate), C14AcylCoAMAT [VMAT] (lowers the rate), C10AcylCoAMAT [VMAT] (lowers the rate), C8AcylCoAMAT [VMAT] (lowers the rate), C6AcylCoAMAT [VMAT] (lowers the rate), C4AcylCoAMAT [VMAT] (lowers the rate), CarMAT [VMAT] (lowers the rate), C12AcylCarMAT [VMAT], C12AcylCoAMAT [VMAT]
   rate = CPT2(sfcpt2C12, Vcpt2, Kmcpt2C12AcylCarMAT, Kmcpt2C16AcylCarMAT, Kmcpt2C14AcylCarMAT, Kmcpt2C10AcylCarMAT, Kmcpt2C8AcylCarMAT, Kmcpt2C6AcylCarMAT, Kmcpt2C4AcylCarMAT, Kmcpt2CoAMAT, Kmcpt2C12AcylCoAMAT, Kmcpt2C16AcylCoAMAT, Kmcpt2C14AcylCoAMAT, Kmcpt2C10AcylCoAMAT, Kmcpt2C8AcylCoAMAT, Kmcpt2C6AcylCoAMAT, Kmcpt2C4AcylCoAMAT, Kmcpt2CarMAT, Keqcpt2, C12AcylCarMAT, C16AcylCarMAT, C14AcylCarMAT, C10AcylCarMAT, C8AcylCarMAT, C6AcylCarMAT, C4AcylCarMAT, CoAMAT, C12AcylCoAMAT, C16AcylCoAMAT, C14AcylCoAMAT, C10AcylCoAMAT, C8AcylCoAMAT, C6AcylCoAMAT, C4AcylCoAMAT, CarMAT)
   with sfcpt2C12 = 0.95
12. vcpt2C10: C10AcylCarMAT [VMAT] <=> C10AcylCoAMAT [VMAT]
   modifiers: C16AcylCarMAT [VMAT] (lowers the rate), C14AcylCarMAT [VMAT] (lowers the rate), C12AcylCarMAT [VMAT] (lowers the rate), C8AcylCarMAT [VMAT] (lowers the rate), C6AcylCarMAT [VMAT] (lowers the rate), C4AcylCarMAT [VMAT] (lowers the rate), CoAMAT [VMAT] (raises the rate), C16AcylCoAMAT [VMAT] (lowers the rate), C14AcylCoAMAT [VMAT] (lowers the rate), C12AcylCoAMAT [VMAT] (lowers the rate), C8AcylCoAMAT [VMAT] (lowers the rate), C6AcylCoAMAT [VMAT] (lowers the rate), C4AcylCoAMAT [VMAT] (lowers the rate), CarMAT [VMAT] (lowers the rate), C10AcylCarMAT [VMAT], C10AcylCoAMAT [VMAT]
   rate = CPT2(sfcpt2C10, Vcpt2, Kmcpt2C10AcylCarMAT, Kmcpt2C16AcylCarMAT, Kmcpt2C14AcylCarMAT, Kmcpt2C12AcylCarMAT, Kmcpt2C8AcylCarMAT, Kmcpt2C6AcylCarMAT, Kmcpt2C4AcylCarMAT, Kmcpt2CoAMAT, Kmcpt2C10AcylCoAMAT, Kmcpt2C16AcylCoAMAT, Kmcpt2C14AcylCoAMAT, Kmcpt2C12AcylCoAMAT, Kmcpt2C8AcylCoAMAT, Kmcpt2C6AcylCoAMAT, Kmcpt2C4AcylCoAMAT, Kmcpt2CarMAT, Keqcpt2, C10AcylCarMAT, C16AcylCarMAT, C14AcylCarMAT, C12AcylCarMAT, C8AcylCarMAT, C6AcylCarMAT, C4AcylCarMAT, CoAMAT, C10AcylCoAMAT, C16AcylCoAMAT, C14AcylCoAMAT, C12AcylCoAMAT, C8AcylCoAMAT, C6AcylCoAMAT, C4AcylCoAMAT, CarMAT)
   with sfcpt2C10 = 0.95
13. vcpt2C8: C8AcylCarMAT [VMAT] <=> C8AcylCoAMAT [VMAT]
   modifiers: C16AcylCarMAT [VMAT] (lowers the rate), C14AcylCarMAT [VMAT] (lowers the rate), C12AcylCarMAT [VMAT] (lowers the rate), C10AcylCarMAT [VMAT] (lowers the rate), C6AcylCarMAT [VMAT] (lowers the rate), C4AcylCarMAT [VMAT] (lowers the rate), CoAMAT [VMAT] (raises the rate), C16AcylCoAMAT [VMAT] (lowers the rate), C14AcylCoAMAT [VMAT] (lowers the rate), C12AcylCoAMAT [VMAT] (lowers the rate), C10AcylCoAMAT [VMAT] (lowers the rate), C6AcylCoAMAT [VMAT] (lowers the rate), C4AcylCoAMAT [VMAT] (lowers the rate), CarMAT [VMAT] (lowers the rate), C8AcylCarMAT [VMAT], C8AcylCoAMAT [VMAT]
   rate = CPT2(sfcpt2C8, Vcpt2, Kmcpt2C8AcylCarMAT, Kmcpt2C16AcylCarMAT, Kmcpt2C14AcylCarMAT, Kmcpt2C12AcylCarMAT, Kmcpt2C10AcylCarMAT, Kmcpt2C6AcylCarMAT, Kmcpt2C4AcylCarMAT, Kmcpt2CoAMAT, Kmcpt2C8AcylCoAMAT, Kmcpt2C16AcylCoAMAT, Kmcpt2C14AcylCoAMAT, Kmcpt2C12AcylCoAMAT, Kmcpt2C10AcylCoAMAT, Kmcpt2C6AcylCoAMAT, Kmcpt2C4AcylCoAMAT, Kmcpt2CarMAT, Keqcpt2, C8AcylCarMAT, C16AcylCarMAT, C14AcylCarMAT, C12AcylCarMAT, C10AcylCarMAT, C6AcylCarMAT, C4AcylCarMAT, CoAMAT, C8AcylCoAMAT, C16AcylCoAMAT, C14AcylCoAMAT, C12AcylCoAMAT, C10AcylCoAMAT, C6AcylCoAMAT, C4AcylCoAMAT, CarMAT)
   with sfcpt2C8 = 0.35
14. vcpt2C6: C6AcylCarMAT [VMAT] <=> C6AcylCoAMAT [VMAT]
   modifiers: C16AcylCarMAT [VMAT] (lowers the rate), C14AcylCarMAT [VMAT] (lowers the rate), C12AcylCarMAT [VMAT] (lowers the rate), C10AcylCarMAT [VMAT] (lowers the rate), C8AcylCarMAT [VMAT] (lowers the rate), C4AcylCarMAT [VMAT] (lowers the rate), CoAMAT [VMAT] (raises the rate), C16AcylCoAMAT [VMAT] (lowers the rate), C14AcylCoAMAT [VMAT] (lowers the rate), C12AcylCoAMAT [VMAT] (lowers the rate), C10AcylCoAMAT [VMAT] (lowers the rate), C8AcylCoAMAT [VMAT] (lowers the rate), C4AcylCoAMAT [VMAT] (lowers the rate), CarMAT [VMAT] (lowers the rate), C6AcylCarMAT [VMAT], C6AcylCoAMAT [VMAT]
   rate = CPT2(sfcpt2C6, Vcpt2, Kmcpt2C6AcylCarMAT, Kmcpt2C16AcylCarMAT, Kmcpt2C14AcylCarMAT, Kmcpt2C12AcylCarMAT, Kmcpt2C10AcylCarMAT, Kmcpt2C8AcylCarMAT, Kmcpt2C4AcylCarMAT, Kmcpt2CoAMAT, Kmcpt2C6AcylCoAMAT, Kmcpt2C16AcylCoAMAT, Kmcpt2C14AcylCoAMAT, Kmcpt2C12AcylCoAMAT, Kmcpt2C10AcylCoAMAT, Kmcpt2C8AcylCoAMAT, Kmcpt2C4AcylCoAMAT, Kmcpt2CarMAT, Keqcpt2, C6AcylCarMAT, C16AcylCarMAT, C14AcylCarMAT, C12AcylCarMAT, C10AcylCarMAT, C8AcylCarMAT, C4AcylCarMAT, CoAMAT, C6AcylCoAMAT, C16AcylCoAMAT, C14AcylCoAMAT, C12AcylCoAMAT, C10AcylCoAMAT, C8AcylCoAMAT, C4AcylCoAMAT, CarMAT)
   with sfcpt2C6 = 0.15
15. vcpt2C4: C4AcylCarMAT [VMAT] <=> C4AcylCoAMAT [VMAT]
   modifiers: C16AcylCarMAT [VMAT] (lowers the rate), C14AcylCarMAT [VMAT] (lowers the rate), C12AcylCarMAT [VMAT] (lowers the rate), C10AcylCarMAT [VMAT] (lowers the rate), C8AcylCarMAT [VMAT] (lowers the rate), C6AcylCarMAT [VMAT] (lowers the rate), CoAMAT [VMAT] (raises the rate), C16AcylCoAMAT [VMAT] (lowers the rate), C14AcylCoAMAT [VMAT] (lowers the rate), C12AcylCoAMAT [VMAT] (lowers the rate), C10AcylCoAMAT [VMAT] (lowers the rate), C8AcylCoAMAT [VMAT] (lowers the rate), C6AcylCoAMAT [VMAT] (lowers the rate), CarMAT [VMAT] (lowers the rate), C4AcylCarMAT [VMAT], C4AcylCoAMAT [VMAT]
   rate = CPT2(sfcpt2C4, Vcpt2, Kmcpt2C4AcylCarMAT, Kmcpt2C16AcylCarMAT, Kmcpt2C14AcylCarMAT, Kmcpt2C12AcylCarMAT, Kmcpt2C10AcylCarMAT, Kmcpt2C8AcylCarMAT, Kmcpt2C6AcylCarMAT, Kmcpt2CoAMAT, Kmcpt2C4AcylCoAMAT, Kmcpt2C16AcylCoAMAT, Kmcpt2C14AcylCoAMAT, Kmcpt2C12AcylCoAMAT, Kmcpt2C10AcylCoAMAT, Kmcpt2C8AcylCoAMAT, Kmcpt2C6AcylCoAMAT, Kmcpt2CarMAT, Keqcpt2, C4AcylCarMAT, C16AcylCarMAT, C14AcylCarMAT, C12AcylCarMAT, C10AcylCarMAT, C8AcylCarMAT, C6AcylCarMAT, CoAMAT, C4AcylCoAMAT, C16AcylCoAMAT, C14AcylCoAMAT, C12AcylCoAMAT, C10AcylCoAMAT, C8AcylCoAMAT, C6AcylCoAMAT, CarMAT)
   with sfcpt2C4 = 0.01
16. vvlcadC16: C16AcylCoAMAT [VMAT] <=> C16EnoylCoAMAT [VMAT] + FADHMAT [VMAT]
   modifiers: C14AcylCoAMAT [VMAT] (lowers the rate), C12AcylCoAMAT [VMAT] (lowers the rate), FADtMAT [VMAT] (raises the rate), C14EnoylCoAMAT [VMAT] (lowers the rate), C12EnoylCoAMAT [VMAT] (lowers the rate), C16AcylCoAMAT [VMAT], C16EnoylCoAMAT [VMAT], FADHMAT [VMAT]
   rate = VLCAD(sfvlcadC16, Vvlcad, KmvlcadC16AcylCoAMAT, KmvlcadC14AcylCoAMAT, KmvlcadC12AcylCoAMAT, KmvlcadFAD, KmvlcadC16EnoylCoAMAT, KmvlcadC14EnoylCoAMAT, KmvlcadC12EnoylCoAMAT, KmvlcadFADH, Keqvlcad, C16AcylCoAMAT, C14AcylCoAMAT, C12AcylCoAMAT, FADtMAT, C16EnoylCoAMAT, C14EnoylCoAMAT, C12EnoylCoAMAT, FADHMAT)
   with sfvlcadC16 = 1
17. vvlcadC14: C14AcylCoAMAT [VMAT] <=> C14EnoylCoAMAT [VMAT] + FADHMAT [VMAT]
   modifiers: C16AcylCoAMAT [VMAT] (lowers the rate), C12AcylCoAMAT [VMAT] (lowers the rate), FADtMAT [VMAT] (raises the rate), C16EnoylCoAMAT [VMAT] (lowers the rate), C12EnoylCoAMAT [VMAT] (lowers the rate), C14AcylCoAMAT [VMAT], C14EnoylCoAMAT [VMAT], FADHMAT [VMAT]
   rate = VLCAD(sfvlcadC14, Vvlcad, KmvlcadC14AcylCoAMAT, KmvlcadC16AcylCoAMAT, KmvlcadC12AcylCoAMAT, KmvlcadFAD, KmvlcadC14EnoylCoAMAT, KmvlcadC16EnoylCoAMAT, KmvlcadC12EnoylCoAMAT, KmvlcadFADH, Keqvlcad, C14AcylCoAMAT, C16AcylCoAMAT, C12AcylCoAMAT, FADtMAT, C14EnoylCoAMAT, C16EnoylCoAMAT, C12EnoylCoAMAT, FADHMAT)
   with sfvlcadC14 = 0.42
18. vvlcadC12: C12AcylCoAMAT [VMAT] <=> C12EnoylCoAMAT [VMAT] + FADHMAT [VMAT]
   modifiers: C16AcylCoAMAT [VMAT] (lowers the rate), C14AcylCoAMAT [VMAT] (lowers the rate), FADtMAT [VMAT] (raises the rate), C16EnoylCoAMAT [VMAT] (lowers the rate), C14EnoylCoAMAT [VMAT] (lowers the rate), C12AcylCoAMAT [VMAT], C12EnoylCoAMAT [VMAT], FADHMAT [VMAT]
   rate = VLCAD(sfvlcadC12, Vvlcad, KmvlcadC12AcylCoAMAT, KmvlcadC16AcylCoAMAT, KmvlcadC14AcylCoAMAT, KmvlcadFAD, KmvlcadC12EnoylCoAMAT, KmvlcadC16EnoylCoAMAT, KmvlcadC14EnoylCoAMAT, KmvlcadFADH, Keqvlcad, C12AcylCoAMAT, C16AcylCoAMAT, C14AcylCoAMAT, FADtMAT, C12EnoylCoAMAT, C16EnoylCoAMAT, C14EnoylCoAMAT, FADHMAT)
   with sfvlcadC12 = 0.11
19. vlcadC16: C16AcylCoAMAT [VMAT] <=> C16EnoylCoAMAT [VMAT] + FADHMAT [VMAT]
   modifiers: C14AcylCoAMAT [VMAT] (lowers the rate), C12AcylCoAMAT [VMAT] (lowers the rate), C10AcylCoAMAT [VMAT] (lowers the rate), C8AcylCoAMAT [VMAT] (lowers the rate), FADtMAT [VMAT] (raises the rate), C14EnoylCoAMAT [VMAT] (lowers the rate), C12EnoylCoAMAT [VMAT] (lowers the rate), C10EnoylCoAMAT [VMAT] (lowers the rate), C8EnoylCoAMAT [VMAT] (lowers the rate), C16AcylCoAMAT [VMAT], C16EnoylCoAMAT [VMAT], FADHMAT [VMAT]
   rate = LCAD(sflcadC16, Vlcad, KmlcadC16AcylCoAMAT, KmlcadC14AcylCoAMAT, KmlcadC12AcylCoAMAT, KmlcadC10AcylCoAMAT, KmlcadC8AcylCoAMAT, KmlcadFAD, KmlcadC16EnoylCoAMAT, KmlcadC14EnoylCoAMAT, KmlcadC12EnoylCoAMAT, KmlcadC10EnoylCoAMAT, KmlcadC8EnoylCoAMAT, KmlcadFADH, Keqlcad, C16AcylCoAMAT, C14AcylCoAMAT, C12AcylCoAMAT, C10AcylCoAMAT, C8AcylCoAMAT, FADtMAT, C16EnoylCoAMAT, C14EnoylCoAMAT, C12EnoylCoAMAT, C10EnoylCoAMAT, C8EnoylCoAMAT, FADHMAT)
   with sflcadC16 = 0.9
20. vlcadC14: C14AcylCoAMAT [VMAT] <=> C14EnoylCoAMAT [VMAT] + FADHMAT [VMAT]
   modifiers: C16AcylCoAMAT [VMAT] (lowers the rate), C12AcylCoAMAT [VMAT] (lowers the rate), C10AcylCoAMAT [VMAT] (lowers the rate), C8AcylCoAMAT [VMAT] (lowers the rate), FADtMAT [VMAT] (raises the rate), C16EnoylCoAMAT [VMAT] (lowers the rate), C12EnoylCoAMAT [VMAT] (lowers the rate), C10EnoylCoAMAT [VMAT] (lowers the rate), C8EnoylCoAMAT [VMAT] (lowers the rate), C14AcylCoAMAT [VMAT], C14EnoylCoAMAT [VMAT], FADHMAT [VMAT]
   rate = LCAD(sflcadC14, Vlcad, KmlcadC14AcylCoAMAT, KmlcadC16AcylCoAMAT, KmlcadC12AcylCoAMAT, KmlcadC10AcylCoAMAT, KmlcadC8AcylCoAMAT, KmlcadFAD, KmlcadC14EnoylCoAMAT, KmlcadC16EnoylCoAMAT, KmlcadC12EnoylCoAMAT, KmlcadC10EnoylCoAMAT, KmlcadC8EnoylCoAMAT, KmlcadFADH, Keqlcad, C14AcylCoAMAT, C16AcylCoAMAT, C12AcylCoAMAT, C10AcylCoAMAT, C8AcylCoAMAT, FADtMAT, C14EnoylCoAMAT, C16EnoylCoAMAT, C12EnoylCoAMAT, C10EnoylCoAMAT, C8EnoylCoAMAT, FADHMAT)
   with sflcadC14 = 1
21. vlcadC12: C12AcylCoAMAT [VMAT] <=> C12EnoylCoAMAT [VMAT] + FADHMAT [VMAT]
   modifiers: C16AcylCoAMAT [VMAT] (lowers the rate), C14AcylCoAMAT [VMAT] (lowers the rate), C10AcylCoAMAT [VMAT] (lowers the rate), C8AcylCoAMAT [VMAT] (lowers the rate), FADtMAT [VMAT] (raises the rate), C14EnoylCoAMAT [VMAT] (lowers the rate), C16EnoylCoAMAT [VMAT] (lowers the rate), C10EnoylCoAMAT [VMAT] (lowers the rate), C8EnoylCoAMAT [VMAT] (lowers the rate), C12AcylCoAMAT [VMAT], FADHMAT [VMAT]
   rate = LCAD(sflcadC12, Vlcad, KmlcadC12AcylCoAMAT, KmlcadC16AcylCoAMAT, KmlcadC14AcylCoAMAT, KmlcadC10AcylCoAMAT, KmlcadC8AcylCoAMAT, KmlcadFAD, KmlcadC12EnoylCoAMAT, KmlcadC16EnoylCoAMAT, KmlcadC14EnoylCoAMAT, KmlcadC10EnoylCoAMAT, KmlcadC8EnoylCoAMAT, KmlcadFADH, Keqlcad, C12AcylCoAMAT, C16AcylCoAMAT, C14AcylCoAMAT, C10AcylCoAMAT, C8AcylCoAMAT, FADtMAT, C14EnoylCoAMAT, C16EnoylCoAMAT, C14EnoylCoAMAT, C10EnoylCoAMAT, C8EnoylCoAMAT, FADHMAT)
   with sflcadC12 = 0.9
22. vlcadC10: C10AcylCoAMAT [VMAT] <=> C10EnoylCoAMAT [VMAT] + FADHMAT [VMAT]
   modifiers: C16AcylCoAMAT [VMAT] (lowers the rate), C14AcylCoAMAT [VMAT] (lowers the rate), C12AcylCoAMAT [VMAT] (lowers the rate), C8AcylCoAMAT [VMAT] (lowers the rate), FADtMAT [VMAT] (raises the rate), C16EnoylCoAMAT [VMAT] (lowers the rate), C14EnoylCoAMAT [VMAT] (lowers the rate), C12EnoylCoAMAT [VMAT] (lowers the rate), C8EnoylCoAMAT [VMAT] (lowers the rate), C10AcylCoAMAT [VMAT], C10EnoylCoAMAT [VMAT], FADHMAT [VMAT]
   rate = LCAD(sflcadC10, Vlcad, KmlcadC10AcylCoAMAT, KmlcadC16AcylCoAMAT, KmlcadC14AcylCoAMAT, KmlcadC12AcylCoAMAT, KmlcadC8AcylCoAMAT, KmlcadFAD, KmlcadC10EnoylCoAMAT, KmlcadC16EnoylCoAMAT, KmlcadC14EnoylCoAMAT, KmlcadC12EnoylCoAMAT, KmlcadC8EnoylCoAMAT, KmlcadFADH, Keqlcad, C10AcylCoAMAT, C16AcylCoAMAT, C14AcylCoAMAT, C12AcylCoAMAT, C8AcylCoAMAT, FADtMAT, C10EnoylCoAMAT, C16EnoylCoAMAT, C14EnoylCoAMAT, C12EnoylCoAMAT, C8EnoylCoAMAT, FADHMAT)
   with sflcadC10 = 0.75
23. vlcadC8: C8AcylCoAMAT [VMAT] <=> C8EnoylCoAMAT [VMAT] + FADHMAT [VMAT]
   modifiers: C16AcylCoAMAT [VMAT] (lowers the rate), C14AcylCoAMAT [VMAT] (lowers the rate), C12AcylCoAMAT [VMAT] (lowers the rate), C10AcylCoAMAT [VMAT] (lowers the rate), FADtMAT [VMAT] (raises the rate), C16EnoylCoAMAT [VMAT] (lowers the rate), C14EnoylCoAMAT [VMAT] (lowers the rate), C12EnoylCoAMAT [VMAT] (lowers the rate), C10EnoylCoAMAT [VMAT] (lowers the rate), C8AcylCoAMAT [VMAT], C8EnoylCoAMAT [VMAT], FADHMAT [VMAT]
   rate = LCAD(sflcadC8, Vlcad, KmlcadC8AcylCoAMAT, KmlcadC16AcylCoAMAT, KmlcadC14AcylCoAMAT, KmlcadC12AcylCoAMAT, KmlcadC10AcylCoAMAT, KmlcadFAD, KmlcadC8EnoylCoAMAT, KmlcadC16EnoylCoAMAT, KmlcadC14EnoylCoAMAT, KmlcadC12EnoylCoAMAT, KmlcadC10EnoylCoAMAT, KmlcadFADH, Keqlcad, C8AcylCoAMAT, C16AcylCoAMAT, C14AcylCoAMAT, C12AcylCoAMAT, C10AcylCoAMAT, FADtMAT, C8EnoylCoAMAT, C16EnoylCoAMAT, C14EnoylCoAMAT, C12EnoylCoAMAT, C10EnoylCoAMAT, FADHMAT)
   with sflcadC8 = 0.4
24. vmcadC12: C12AcylCoAMAT [VMAT] <=> C12EnoylCoAMAT [VMAT] + FADHMAT [VMAT]
   modifiers: C10AcylCoAMAT [VMAT] (lowers the rate), C8AcylCoAMAT [VMAT] (lowers the rate), C6AcylCoAMAT [VMAT] (lowers the rate), C4AcylCoAMAT [VMAT] (lowers the rate), FADtMAT [VMAT] (raises the rate), C10EnoylCoAMAT [VMAT] (lowers the rate), C8EnoylCoAMAT [VMAT] (lowers the rate), C6EnoylCoAMAT [VMAT] (lowers the rate), C4EnoylCoAMAT [VMAT] (lowers the rate), C12AcylCoAMAT [VMAT], C12EnoylCoAMAT [VMAT], FADHMAT [VMAT]
   rate = MCAD(sfmcadC12, Vmcad, KmmcadC12AcylCoAMAT, KmmcadC10AcylCoAMAT, KmmcadC8AcylCoAMAT, KmmcadC6AcylCoAMAT, KmmcadC4AcylCoAMAT, KmmcadFAD, KmmcadC12EnoylCoAMAT, KmmcadC10EnoylCoAMAT, KmmcadC8EnoylCoAMAT, KmmcadC6EnoylCoAMAT, KmmcadC4EnoylCoAMAT, KmmcadFADH, Keqmcad, C12AcylCoAMAT, C10AcylCoAMAT, C8AcylCoAMAT, C6AcylCoAMAT, C4AcylCoAMAT, FADtMAT, C12EnoylCoAMAT, C10EnoylCoAMAT, C8EnoylCoAMAT, C6EnoylCoAMAT, C4EnoylCoAMAT, FADHMAT)
   with sfmcadC12 = 0.38
25. vmcadC10: C10AcylCoAMAT [VMAT] <=> C10EnoylCoAMAT [VMAT] + FADHMAT [VMAT]
   modifiers: C12AcylCoAMAT [VMAT] (lowers the rate), C8AcylCoAMAT [VMAT] (lowers the rate), C6AcylCoAMAT [VMAT] (lowers the rate), C4AcylCoAMAT [VMAT] (lowers the rate), FADtMAT [VMAT] (raises the rate), C12EnoylCoAMAT [VMAT] (lowers the rate), C8EnoylCoAMAT [VMAT] (lowers the rate), C6EnoylCoAMAT [VMAT] (lowers the rate), C4EnoylCoAMAT [VMAT] (lowers the rate), C10AcylCoAMAT [VMAT], C10EnoylCoAMAT [VMAT], FADHMAT [VMAT]
   rate = MCAD(sfmcadC10, Vmcad, KmmcadC10AcylCoAMAT, KmmcadC12AcylCoAMAT, KmmcadC8AcylCoAMAT, KmmcadC6AcylCoAMAT, KmmcadC4AcylCoAMAT, KmmcadFAD, KmmcadC10EnoylCoAMAT, KmmcadC12EnoylCoAMAT, KmmcadC8EnoylCoAMAT, KmmcadC6EnoylCoAMAT, KmmcadC4EnoylCoAMAT, KmmcadFADH, Keqmcad, C10AcylCoAMAT, C12AcylCoAMAT, C8AcylCoAMAT, C6AcylCoAMAT, C4AcylCoAMAT, FADtMAT, C10EnoylCoAMAT, C12EnoylCoAMAT, C8EnoylCoAMAT, C6EnoylCoAMAT, C4EnoylCoAMAT, FADHMAT)
   with sfmcadC10 = 0.8
26. vmcadC8: C8AcylCoAMAT [VMAT] <=> C8EnoylCoAMAT [VMAT] + FADHMAT [VMAT]
   modifiers: C12AcylCoAMAT [VMAT] (lowers the rate), C10AcylCoAMAT [VMAT] (lowers the rate), C6AcylCoAMAT [VMAT] (lowers the rate), C4AcylCoAMAT [VMAT] (lowers the rate), FADtMAT [VMAT] (raises the rate), C12EnoylCoAMAT [VMAT] (lowers the rate), C10EnoylCoAMAT [VMAT] (lowers the rate), C6EnoylCoAMAT [VMAT] (lowers the rate), C4EnoylCoAMAT [VMAT] (lowers the rate), C8AcylCoAMAT [VMAT], C8EnoylCoAMAT [VMAT], FADHMAT [VMAT]
   rate = MCAD(sfmcadC8, Vmcad, KmmcadC8AcylCoAMAT, KmmcadC12AcylCoAMAT, KmmcadC10AcylCoAMAT, KmmcadC6AcylCoAMAT, KmmcadC4AcylCoAMAT, KmmcadFAD, KmmcadC8EnoylCoAMAT, KmmcadC12EnoylCoAMAT, KmmcadC10EnoylCoAMAT, KmmcadC6EnoylCoAMAT, KmmcadC4EnoylCoAMAT, KmmcadFADH, Keqmcad, C8AcylCoAMAT, C12AcylCoAMAT, C10AcylCoAMAT, C6AcylCoAMAT, C4AcylCoAMAT, FADtMAT, C8EnoylCoAMAT, C12EnoylCoAMAT, C10EnoylCoAMAT, C6EnoylCoAMAT, C4EnoylCoAMAT, FADHMAT)
   with sfmcadC8 = 0.87